# C1c-C1y:C6a+*-*+C1y:C1a+C5a-C1a+C1y; C5a-C1y:S2a+*-*+C1x:C1c+O5a-C1y+O1a
KEGG reaction class RC02914 (atom-type changes at the reaction centre, the different atoms and the matched atoms)

[Substrate-product pairs]
  Methylmalonyl-CoA / 6,8a-Seco-6,8a-deoxy-5-oxoavermectin ''2b'' aglycone
  Methylmalonyl-CoA / 6,8a-Seco-6,8a-deoxy-5-oxoavermectin ''2a'' aglycone
  Methylmalonyl-CoA / Tylactone

[Reactions]
  5 Methylmalonyl-CoA + 2 Malonyl-CoA + (2S)-Ethylmalonyl-CoA + 7 NADPH + 7 H+ <=> 8 CoA + Tylactone + 8 CO2 + 3 H2O + 7 NADP+ (R06448)
  2-Methylbutanoyl-CoA + 5 Methylmalonyl-CoA + 7 Malonyl-CoA + 9 NADPH + 9 H+ <=> 6,8a-Seco-6,8a-deoxy-5-oxoavermectin ''2a'' aglycone + 12 CO2 + 13 CoA + 5 H2O + 9 NADP+ (R06480)
  2-Methylpropanoyl-CoA + 5 Methylmalonyl-CoA + 7 Malonyl-CoA + 9 NADPH + 9 H+ <=> 6,8a-Seco-6,8a-deoxy-5-oxoavermectin ''2b'' aglycone + 12 CO2 + 13 CoA + 5 H2O + 9 NADP+ (R06482)

[Pathways]
  Biosynthesis of 12-, 14- and 16-membered macrolides (rn00522)
  Metabolic pathways (rn01100)
  Biosynthesis of secondary metabolites (rn01110)

[Orthologs]
  avermectin polyketide synthase AveA1 (K14371)
  tylactone synthase 1 (K15988)
  tylactone synthase 2 (K24555)
  tylactone synthase 3 (K24556)
  tylactone synthase 4 (K24557)
  tylactone synthase 5 (K24558)
  avermectin polyketide synthase AveA2 (K24567)
  avermectin polyketide synthase AveA3 (K24568)
  avermectin polyketide synthase AveA4 (K24569)
